Putrescine biosynthesis via agmatine pathway in Escherichia coli O17:K52:H18 (strain UMN026 / ExPEC)

Class: Amine and polyamine biosynthesis

Sub-pathway: putrescine from agmatine
Step 1 of 1: Agmatinase, gene speB (ECUMN_3288), UniProt B7N7I9, EC 3.5.3.11
  agmatine + H2O = urea + putrescine [RHEA:13929]
  Cofactors: Mn(2+)
  Function: Catalyzes the formation of putrescine from agmatine.
  Evidence for the pathway: by sequence model
